SynGO synapse annotation of Fmr1
Organism: Rattus norvegicus
Type: Gene Ontology causal activity model
Rationale: FMRP knockdown enhances synaptic vesicle exocytosis in presynaptic terminals of DRG neurons via regulating the translation and the surface expression of CaV2.2 channels. 20/2/2017 Pim: -Fig.4: FRMP promotes proteasomal degradation of CaV2.2 channels -Fig.8: FMRP knockdown enhances synaptic vesicle exocytosis in presynaptic terminals of DRG neurons via CaV2.2 channels.. Experimental description: P10 DRG neurons were prepared from male Sprague Dawley rats. 20/2/2017 Pim: Fig.4 uses human cell line (tsa201) that overexpress **rabbit** Cav2.2 (M&M: "The following cDNAs were used: CaV2.2 (D14157)"). The effect of FMRP KD on synaptic transmission is shown in Fig.8 using **rat** DRG neurons. Annotation is against the rat species.
Gene products: Fmr1

Annotated activities:
1. activity of Fmr1 [RNAi, cell-based assay, confocal microscopy, genetically encoded fluorescent electrophysiology assay, over expression analysis: PMID 24709664]
   part of: regulation of translation at presynapse, modulating synaptic transmission (occurs in glutamatergic synapse (part of spinal cord)) [PMID 24709664]